Reaction: lawsone + 2 NADPH = 2-Hydroxy-hydronaphthoquinone + 2 NADP(+)
Not balanced or not checked.
Compounds:
- lawsone (MNXM1371375; chebi:44401), C10H6O3, charge 0, SMILES O=C1C=C(O)C(=O)C2=C1C=CC=C2
- NADPH (MNXM738702; chebi:57783), C21H26N7O17P3, charge -4, SMILES NC(=O)C1=CN([C@@H]2O[C@H](COP(=O)([O-])OP(=O)([O-])OC[C@H]3O[C@@H](N4C=NC5=C4N=CN=C5N)[C@H](OP(=O)([O-])[O-])[C@@H]3O)[C@@H](O)[C@H]2O)C=CC1
- 2-Hydroxy-hydronaphthoquinone (MNXM164137; sabiorkM:25681)
- NADP(+) (MNXM5; chebi:58349), C21H25N7O17P3, charge -3, SMILES NC(=O)C1=CC=C[N+]([C@@H]2O[C@H](COP(=O)([O-])OP(=O)([O-])OC[C@H]3O[C@@H](N4C=NC5=C4N=CN=C5N)[C@H](OP(=O)([O-])[O-])[C@@H]3O)[C@@H](O)[C@H]2O)=C1

The same reaction in each source database:
- SABIO-RK: 2 H+ + 2 NADPH + 2-Hydroxy-1,4-naphthoquinone = 2 NADP+ + 2-Hydroxy-hydronaphthoquinone

Names: thioredoxin-disulfide reductase (NADPH)
EC numbers: 1.8.1.9 (thioredoxin-disulfide reductase (NADPH))
Source identifiers: SABIO-RK 10643
MetaNetX MNXR129909
